L-aspartate biosynthesis

Organism: Saccharomyces cerevisiae S288C
Source: YeastPathways SGD 22.5

Reaction steps:
1. oxaloacetate + L-glutamate <=> 2-oxoglutarate + L-aspartate (EC 2.6.1.1; ASPAMINOTRANS-RXN)
   enzyme: aspartate aminotransferase, gene not recorded
   enzyme: aspartate aminotransferase, encoded by AAT2 (YLR027C); cofactors: pyridoxal 5'-phosphate; Km L-glutamate 20000 µM, oxaloacetate 6 µM, 2-oxoglutarate 160 µM, L-aspartate 110 µM; evidence: experimental, PMID 6811576. Note: Aspartate aminotransferase catalyzes the reversible transfer of an amino group to α-ketoglutarate, forming glutamate and oxaloacetate. This enzyme requires pyridoxal 5'-phosphate as a cofactor, which is covalently bound to the ε amino group of a lysyl residue on the enzyme. The reaction occurrs in two stages. The amino group of aspartate is transferred to the enzyme, aminating it and producing the corresponding keto acid, oxaloacetate. The amino group is then transferred to the accepting keto acid α-ketoglutarate, regenerating the enzyme and forming the amino acid product glutamate. The reaction uses a ping pong bi bi mechanism..  L-glutamate, L-aspartate and L-cysteine sulfinate (3-sulfinoalanine) were good amino donor substrates using α-ketoglutarate as amino acceptor. α-Ketoglutarate and oxaloacetate were good amino acceptor substrates using L-aspartate, or L-glutamate as amino donor (data here are for L-aspartate as donor). Other compounds tested were less efficient, but reporducible donors or acceptors. L-Alanine and L-ornithine did not act as amino donors. Pyruvate did not act as an amino acceptor [PMID 6811576].

Genes (2): AAT2, AAT1

Identifier: ASPARTATESYN-PWY
Synonyms: L-aspartate biosynthesis and degradation
Pathway class: L-aspartate Biosynthesis
Part of: superpathway of L-threonine biosynthesis
Linked pathways: L-aspartate -> Amino Acid Biosynthesis -> superpathway of purine nucleotides de novo biosynthesis II -> superpathway of pyrimidine ribonucleotides de novo biosynthesis -> L-homoserine biosynthesis
